cog4 (ZFIN:ZDB-GENE-060312-33)
GO-CAM causal activity model. Organism: Danio rerio.

Annotated activities:
- cog4 acts causally upstream of or within proteoglycan metabolic process [mutant phenotype: PMID 30290151]
- cog4 acts causally upstream of or within skeletal system development [mutant phenotype: PMID 30290151]
- cog4 has no recorded molecular function [no data found: GO_REF:0000015]